Ortholog: long-chain fatty acid omega-monooxygenase
KEGG ortholog K07422
Symbol: CYP2U1
EC: 1.14.14.80

Reactions catalysed:
  Fatty acid + Oxygen + [Reduced NADPH---hemoprotein reductase] <=> omega-Hydroxy fatty acid + [Oxidized NADPH---hemoprotein reductase] + H2O (R01348)
  Arachidonate + [Reduced NADPH---hemoprotein reductase] + Oxygen <=> 20-HETE + [Oxidized NADPH---hemoprotein reductase] + H2O (R07041)
  Arachidonate + [Reduced NADPH---hemoprotein reductase] + Oxygen <=> 19(S)-HETE + [Oxidized NADPH---hemoprotein reductase] + H2O (R07046)

Pathways:
  Fatty acid degradation (map00071)
  Arachidonic acid metabolism (map00590)
  Metabolic pathways (map01100)

Diseases:
  Hereditary spastic paraplegia (H00266)

Functional classification:
  KEGG Orthology (KO) > Brite Hierarchies > Protein families: metabolism > Cytochrome P450
  Enzymes > 1. Oxidoreductases > 1.14  Acting on paired donors, with incorporation or reduction of molecular oxygen > 1.14.14  With reduced flavin or flavoprotein as one donor, and incorporation of one atom of oxygen into the other donor > 1.14.14.80  long-chain fatty acid omega-monooxygenase
  Cytochrome P450 > Cytochrome P450, animal type > CYP2 family

Genes in model organisms:
  Homo sapiens (human): CYP2U1
  Mus musculus (house mouse): Cyp2u1
  Rattus norvegicus (rat): Cyp2u1
  Danio rerio (zebrafish): cyp2u1

Cross-references:
  GO: 0052869

References:
  Chuang SS et al. CYP2U1, a novel human thymus- and brain-specific cytochrome P450, catalyzes omega- and (omega-1)-hydroxylation of fatty acids. J Biol Chem 279:6305-14 (2004) doi:10.1074/jbc.M311830200
